# Geranylgeranyl bacteriochlorophyllide b
KEGG compound C21435

Properties:
  Formula: C55H66MgN4O6
  Exact mass: 902.4833
  Mol weight: 903.44

Reactions:
  Bacteriochlorophyllide b + Geranylgeranyl diphosphate <=> Geranylgeranyl bacteriochlorophyllide b + Diphosphate (R11517, EC 2.5.1.133)
  Geranylgeranyl bacteriochlorophyllide b + 3 NADPH + 3 H+ <=> Bacteriochlorophyll b + 3 NADP+ (R11518, EC 1.3.1.111)

Pathways:
  Porphyrin metabolism (map00860)

Cross-references:
  PubChem: 329728058
